ZKSCAN4: innate immunity interactions
Curated in InnateDB. Organism: Homo sapiens.

ZNF396 interacts with ZKSCAN4 (physical association). anti tag coimmunoprecipitation, epithelial cell, embryonic kidney cell line, PMID 26186194
ZNF397 interacts with ZKSCAN4 (physical association). anti tag coimmunoprecipitation, epithelial cell, embryonic kidney cell line, PMID 26186194
ZNF434 interacts with ZKSCAN4 (physical association). anti tag coimmunoprecipitation, epithelial cell, embryonic kidney cell line, PMID 26186194
ZNF444 interacts with ZKSCAN4 (physical association). anti tag coimmunoprecipitation, epithelial cell, embryonic kidney cell line, PMID 26186194
ZSCAN20 interacts with ZKSCAN4 (physical association). anti tag coimmunoprecipitation, epithelial cell, embryonic kidney cell line, PMID 26186194